BioModels MODEL1006230080: Noble1998_VentricularCellModel_ModelB

Publication: PMID 9487284

This a model from the article:
Improved guinea-pig ventricular cell model incorporating a diadic space, IKr and IKs, and length- and tension-dependent processes.
Noble D, Varghese A, Kohl P, Noble P. Can J Cardiol 1998 Jan;14(1):123-34 9487284 ,
Abstract:
The guinea-pig ventricular cell model, originally developed by Noble et al in 1991, has been greatly extended to include accumulation and depletion of calcium in a diadic space between the sarcolemma and the sarcoplasmic reticulum where, according to contempory understanding, the majority of calcium-induced calcium release is triggered. The calcium in this space is also assumed to play the major role in calcium-induced inactivation of the calcium current. Delayed potassium current equations have been developed to include the rapid (IKr) and slow (IKs) components of the delayed rectifier current based on the data of of Heath and Terrar, along with data from Sanguinetti and Jurkiewicz. Length- and tension-dependent changes in mechanical and electrophysiological processes have been incorporated as described recently by Kohl et al. Drug receptor interactions have started to be developed, using the sodium channel as the first target. The new model has been tested against experimental data on action potential clamp, and on force-interval and duration-interval relations; it has been found to reliably reproduce experimental observations.
This model was taken from the CellML repository and automatically converted to SBML.
The original model was: Noble D, Varghese A, Kohl P, Noble P. (1998) - version=1.0
The original CellML model was created by:
Penny Noble
The University of Oxford


Rules and equations
- d(V_membrane)/dt = (-1) / Cm * (i_Stim + i_K1 + i_to + i_Kr + i_Ks + i_K_ATP + i_K_ACh + i_NaK + i_Na + i_b_Na + i_p_Na + i_Ca_L_Na_cyt + i_Ca_L_Na_ds + i_NaCa_cyt + i_NaCa_ds + i_Ca_L_Ca_cyt + i_Ca_L_Ca_ds + i_Ca_L_K_cyt + i_Ca_L_K_ds + i_b_Ca)
- d(xr1)/dt = alpha_xr1 * (1 - xr1) - beta_xr1 * xr1
- d(xr2)/dt = alpha_xr2 * (1 - xr2) - beta_xr2 * xr2
- d(xs)/dt = alpha_xs * (1 - xs) - beta_xs * xs
- d(m)/dt = alpha_m * (1 - m) - beta_m * m
- d(h)/dt = alpha_h * (1 - h) - beta_h * h
- d(d)/dt = speed_d * (alpha_d * (1 - d) - beta_d * d)
- d(f)/dt = speed_f * (alpha_f * (1 - f) - beta_f * f)
- d(f2)/dt = 1 - 1 * (Ca_i_L_type_Ca_channel_f2_gate / (Km_f2 + Ca_i_L_type_Ca_channel_f2_gate) + f2)
- d(f2ds)/dt = R_decay * (1 - (Ca_ds_L_type_Ca_channel_f2ds_gate / (Km_f2ds + Ca_ds_L_type_Ca_channel_f2ds_gate) + f2ds))
- d(s)/dt = alpha_s * (1 - s) - beta_s * s
- d(r)/dt = 333 * (1 / (1 + exp((-(V_transient_outward_current_r_gate + 4)) / 5)) - r)
- d(x_ACh)/dt = alpha_ACh * (1 - x_ACh) - beta_ACh * x_ACh
- d(ActFrac)/dt = PrecFrac * SpeedRel * ActRate - ActFrac * SpeedRel * InactRate
- d(ProdFrac)/dt = ActFrac * SpeedRel * InactRate - SpeedRel * 1 * ProdFrac
- d(Na_i)/dt = (-1) / (1 * V_i * F) * (i_Na + i_p_Na + i_b_Na + 3 * i_NaK + 3 * i_NaCa_cyt + i_Ca_L_Na_cyt + i_Ca_L_Na_ds)
- d(K_i)/dt = (-1) / (1 * V_i * F) * (i_K1 + i_Kr + i_Ks + i_Ca_L_K_cyt + i_Ca_L_K_ds + i_to - 2 * i_NaK)
- d(Ca_i_intracellular_calcium_concentration)/dt = (-1) / (2 * 1 * V_i * F) * (i_Ca_L_Ca_cyt + i_b_Ca - 2 * i_NaCa_cyt - 2 * i_NaCa_ds) + Ca_ds_intracellular_calcium_concentration * V_ds_ratio * Kdecay + i_rel * V_rel_ratio / V_i_ratio - Ca_Calmod - Ca_Trop - i_up
- d(Ca_ds_intracellular_calcium_concentration)/dt = (-1) * i_Ca_L_Ca_ds / (2 * 1 * V_ds_ratio * V_i * F) - Ca_ds_intracellular_calcium_concentration * Kdecay
- d(Ca_up)/dt = V_i_ratio / V_up_ratio * i_up - i_trans
- d(Ca_rel)/dt = V_up_ratio / V_rel_ratio * i_trans - i_rel
- d(Ca_Calmod)/dt = alpha_Calmod * Ca_i_intracellular_calcium_concentration * (Calmod - Ca_Calmod) - beta_Calmod * Ca_Calmod
- d(Ca_Trop)/dt = alpha_Trop * Ca_i_intracellular_calcium_concentration * (Trop - Ca_Trop) - beta_Trop * Ca_Trop
- d(light_chain)/dt = KCont1 * XCont1^2 * XCont2 * (1 - light_chain) - KCont2 * light_chain
- d(cross_bridge)/dt = KCont3 * light_chain * (1 - cross_bridge) - KCont4 * cross_bridge
- i_Stim = {stim_amplitude if time >= stim_start and time <= stim_end and time - stim_start - floor((time - stim_start) / stim_period) * stim_period <= stim_duration; otherwise 0}
- E_Na = R * T / F * ln(Na_o / Na_i)
- E_K = R * T / F * ln(K_o / K_i)
- E_Ks = R * T / F * ln((K_o + P_kna * Na_o) / (K_i + P_kna * Na_i))
- E_Ca = 0.5 * R * T / F * ln(Ca_o / Ca_i_intracellular_calcium_concentration)
- E_mh = R * T / F * ln((Na_o + 0.12 * K_o) / (Na_i + 0.12 * K_i))
- i_K1 = g_K1 * K_o / (K_o + K_mk1) * (V_membrane - E_K) / (1 + exp((V_membrane - E_K - shiftK1) * F * steepK1 / (R * T)))
- i_Kr = (g_Kr1 * xr1 + g_Kr2 * xr2) * 1 / (1 + exp((V_membrane + 9) / 22.4)) * (V_membrane - E_K)
- alpha_xr1 = 50 / (1 + exp((-(V_rapid_delayed_rectifier_potassium_current_xr1_gate - 5)) / 9))
- beta_xr1 = 0.05 * exp((-(V_rapid_delayed_rectifier_potassium_current_xr1_gate - 20)) / 15)
- alpha_xr2 = 50 / (1 + exp((-(V_rapid_delayed_rectifier_potassium_current_xr2_gate - 5)) / 9))
- beta_xr2 = 0.4 * exp(-((V_rapid_delayed_rectifier_potassium_current_xr2_gate + 30) / 30)^3)
- i_Ks = g_Ks * xs^2 * (V_membrane - E_Ks)
- alpha_xs = 14 / (1 + exp((-(V_slow_delayed_rectifier_potassium_current_xs_gate - 40)) / 9))
- beta_xs = 1 * exp((-V_slow_delayed_rectifier_potassium_current_xs_gate) / 45)
- i_K_ATP = g_K_ATP * (V_membrane + 80) / (1 + (ATP / K_ATP)^2)
- i_KNa = g_K_Na * Na_i / (Na_i + K_kna) * (V_membrane - E_K)
- i_Na = g_Na * m^3 * h * (V_membrane - E_mh)
- E0_m = V_fast_sodium_current_m_gate + 41
- alpha_m = {2000 if abs(E0_m) < delta_m; otherwise 200 * E0_m / (1 - exp((-0.1) * E0_m))}
- beta_m = 8000 * exp((-0.056) * (V_fast_sodium_current_m_gate + 66))
- alpha_h = 20 * exp((-0.125) * (V_fast_sodium_current_h_gate + 75 - shift_h))
- beta_h = 2000 / (1 + 320 * exp((-0.1) * (V_fast_sodium_current_h_gate + 75 - shift_h)))
- i_p_Na = g_pna * 1 / (1 + exp((-(V_membrane + 52)) / 8)) * (V_membrane - E_Na)
- i_b_Na = g_bna * (V_membrane - E_Na)
- i_Ca_L_Ca_cyt = (1 - FrICa) * 4 * P_Ca_L * d * f * f2 * (V_membrane - 50) * F / (R * T) / (1 - exp((-(V_membrane - 50)) * F * 2 / (R * T))) * (Ca_i_intracellular_calcium_concentration * exp(100 * F / (R * T)) - Ca_o * exp((-(V_membrane - 50)) * F * 2 / (R * T)))
- i_Ca_L_K_cyt = (1 - FrICa) * P_CaK * P_Ca_L * d * f * f2 * (V_membrane - 50) * F / (R * T) / (1 - exp((-(V_membrane - 50)) * F / (R * T))) * (K_i * exp(50 * F / (R * T)) - K_o * exp((-(V_membrane - 50)) * F / (R * T)))
- i_Ca_L_Na_cyt = (1 - FrICa) * P_CaNa * P_Ca_L * d * f * f2 * (V_membrane - 50) * F / (R * T) / (1 - exp((-(V_membrane - 50)) * F / (R * T))) * (Na_i * exp(50 * F / (R * T)) - Na_o * exp((-(V_membrane - 50)) * F / (R * T)))
- i_Ca_L_Ca_ds = FrICa * 4 * P_Ca_L * d * f * f2ds * (V_membrane - 50) * F / (R * T) / (1 - exp((-(V_membrane - 50)) * F * 2 / (R * T))) * (Ca_i_intracellular_calcium_concentration * exp(100 * F / (R * T)) - Ca_o * exp((-(V_membrane - 50)) * F * 2 / (R * T)))
- i_Ca_L_K_ds = FrICa * P_CaK * P_Ca_L * d * f * f2ds * (V_membrane - 50) * F / (R * T) / (1 - exp((-(V_membrane - 50)) * F / (R * T))) * (K_i * exp(50 * F / (R * T)) - K_o * exp((-(V_membrane - 50)) * F / (R * T)))
- i_Ca_L_Na_ds = FrICa * P_CaNa * P_Ca_L * d * f * f2ds * (V_membrane - 50) * F / (R * T) / (1 - exp((-(V_membrane - 50)) * F / (R * T))) * (Na_i * exp(50 * F / (R * T)) - Na_o * exp((-(V_membrane - 50)) * F / (R * T)))
- i_Ca_L = i_Ca_L_Ca_cyt + i_Ca_L_K_cyt + i_Ca_L_Na_cyt + i_Ca_L_Ca_ds + i_Ca_L_K_ds + i_Ca_L_Na_ds
- E0_d = V_L_type_Ca_channel_d_gate + 24 - 5
- alpha_d = {120 if abs(E0_d) < 0.0001; otherwise 30 * E0_d / (1 - exp((-E0_d) / 4))}
- beta_d = {120 if abs(E0_d) < 0.0001; otherwise 12 * E0_d / (exp(E0_d / 10) - 1)}
- E0_f = V_L_type_Ca_channel_f_gate + 34
- alpha_f = {25 if abs(E0_f) < delta_f; otherwise 6.25 * E0_f / (exp(E0_f / 4) - 1)}
- beta_f = 12 / (1 + exp((-1) * (V_L_type_Ca_channel_f_gate + 34) / 4))
- i_b_Ca = g_bca * (V_membrane - E_Ca)
- i_to = g_to * (g_tos + s * (1 - g_tos)) * r * (V_membrane - E_K)
- alpha_s = 0.033 * exp((-V_transient_outward_current_s_gate) / 17)
- beta_s = 33 / (1 + exp((-0.125) * (V_transient_outward_current_s_gate + 10)))
- i_K_ACh = g_KACh * K_o / (K_o + K_mk1) * x_ACh * 1 / (1 + (K_D / ACh)^2) * (V_membrane - E_K) / (1 + exp(2 * F * (V_membrane - (E_K + 10)) / (R * T)))
- i_NaK = i_NaK_max * K_o / (K_mK + K_o) * Na_i / (K_mNa + Na_i)
- i_NaCa_cyt = (1 - FRiNaCa) * k_NaCa * (exp(gamma * (n_NaCa - 2) * V_membrane * F / (R * T)) * Na_i^n_NaCa * Ca_o - exp((gamma - 1) * (n_NaCa - 2) * V_membrane * F / (R * T)) * Na_o^n_NaCa * Ca_i_intracellular_calcium_concentration) / ((1 + d_NaCa * (Ca_i_intracellular_calcium_concentration * Na_o^n_NaCa + Ca_o * Na_i^n_NaCa)) * (1 + Ca_i_intracellular_calcium_concentration / 0.0069))
- i_NaCa_ds = FRiNaCa * k_NaCa * (exp(gamma * (n_NaCa - 2) * V_membrane * F / (R * T)) * Na_i^n_NaCa * Ca_o - exp((gamma - 1) * (n_NaCa - 2) * V_membrane * F / (R * T)) * Na_o^n_NaCa * Ca_ds_intracellular_calcium_concentration) / ((1 + d_NaCa * (Ca_ds_intracellular_calcium_concentration * Na_o^n_NaCa + Ca_o * Na_i^n_NaCa)) * (1 + Ca_ds_intracellular_calcium_concentration / 0.0069))
- i_NaCa = i_NaCa_cyt + i_NaCa_ds
- K_1 = K_cyca * K_xcs / K_srca
- K_2 = Ca_i_intracellular_calcium_concentration + Ca_up * K_1 + K_cyca * K_xcs + K_cyca
- i_up = Ca_i_intracellular_calcium_concentration / K_2 * alpha_up - Ca_up * K_1 / K_2 * beta_up
- i_trans = 50 * (Ca_up - Ca_rel)
- VoltDep = exp(0.08 * (V_membrane - 40))
- CaiReg = Ca_i_intracellular_calcium_concentration / (Ca_i_intracellular_calcium_concentration + K_m_Ca_cyt)
- CadsReg = Ca_ds_intracellular_calcium_concentration / (Ca_ds_intracellular_calcium_concentration + K_m_Ca_ds)
- RegBindSite = CaiReg + (1 - CaiReg) * CadsReg
- ActRate = 0 * VoltDep + 500 * RegBindSite^2
- InactRate = 60 + 500 * RegBindSite^2
- SpeedRel = {5 if V_membrane < -50; otherwise 1}
- PrecFrac = 1 - ActFrac - ProdFrac
- i_rel = ((ActFrac / (ActFrac + 0.25))^2 * K_m_rel + K_leak_rate) * Ca_rel
- V_Cell = 3.14159 * (radius / 1000)^2 * length / 1000
- V_i_ratio = 1 - V_e_ratio - V_up_ratio - V_rel_ratio
- V_i = V_Cell * V_i_ratio
- XCont2 = Ca_Calmod / Calmod
- XCont1 = Ca_Trop / Trop
- tension_rest = 0.0002 * exp(2 * sarcomere_length)
- tension_active = {1 - exp((-3) * (sarcomere_length - 1)) if sarcomere_length > 1; otherwise 0}
- overlap = {1 - 0.625 * (sarcomere_length - 2) if sarcomere_length > 2; otherwise 1}
- cross_bridge_availability = tension_active * overlap * cross_bridge_density
- isometric_tension = cross_bridge * cross_bridge_availability + tension_rest

Parameters
V_membrane (V) = -92.8493; R = 8314.47; T = 310; F = 96485.3; Cm = 9.5e-05; stim_start = 0.1; stim_end = 1000; stim_period = 0.5; stim_duration = 0.003; stim_amplitude = -3; P_kna = 0.03; K_mk1 = 10
g_K1 = 0.5; shiftK1 = 10; steepK1 = 1.25; g_Kr1 = 0.0021; g_Kr2 = 0.0013; xr1 = 1.03e-05; V_rapid_delayed_rectifier_potassium_current_xr1_gate (V); time_rapid_delayed_rectifier_potassium_current_xr1_gate (time); xr2 = 2e-07; V_rapid_delayed_rectifier_potassium_current_xr2_gate (V); time_rapid_delayed_rectifier_potassium_current_xr2_gate (time); g_Ks = 0.0026
xs = 0.001302; V_slow_delayed_rectifier_potassium_current_xs_gate (V); time_slow_delayed_rectifier_potassium_current_xs_gate (time); g_K_ATP = 0; K_ATP = 0.1; ATP = 0; g_K_Na = 0; K_kna = 20; g_Na = 2.5; m = 0.0016203; V_fast_sodium_current_m_gate (V); time_fast_sodium_current_m_gate (time)
delta_m = 1e-05; h = 0.994404; shift_h = 0; V_fast_sodium_current_h_gate (V); time_fast_sodium_current_h_gate (time); g_pna = 0.004; g_bna = 0.0006; P_Ca_L = 0.1; P_CaK = 0.002; P_CaNa = 0.01; Km_f2 = 100000; Km_f2ds = 0.001
R_decay = 20; FrICa = 1; d = 0; V_L_type_Ca_channel_d_gate (V); time_L_type_Ca_channel_d_gate (time); speed_d = 3; f = 1; V_L_type_Ca_channel_f_gate (V); time_L_type_Ca_channel_f_gate (time); speed_f = 0.3; delta_f = 0.0001; f2 = 0.93492
Ca_i_L_type_Ca_channel_f2_gate (Ca_i); V_L_type_Ca_channel_f2_gate (V); time_L_type_Ca_channel_f2_gate (time); f2ds = 0.965196; Ca_ds_L_type_Ca_channel_f2ds_gate (Ca_ds); V_L_type_Ca_channel_f2ds_gate (V); time_L_type_Ca_channel_f2ds_gate (time); g_bca = 0.00025; g_to = 0.005; g_tos = 0; s = 0.994865; V_transient_outward_current_s_gate (V)
time_transient_outward_current_s_gate (time); r = 0; V_transient_outward_current_r_gate (V); time_transient_outward_current_r_gate (time); g_KACh = 0; ACh = 5; K_D = 0.00013; x_ACh = 0; alpha_ACh = 0.5; beta_ACh = 0.5; time_ACh_dependent_potassium_current_xACh_gate (time); i_NaK_max = 0.7
K_mK = 1; K_mNa = 40; k_NaCa = 0.0005; n_NaCa = 3; d_NaCa = 0; gamma = 0.5; FRiNaCa = 0.001; K_cyca = 0.0003; K_xcs = 0.4; K_srca = 0.5; alpha_up = 0.4; beta_up = 0.03
K_leak_rate = 0.05; K_m_rel = 250; K_m_Ca_cyt = 0.0005; K_m_Ca_ds = 0.01; ActFrac = 0.0042614; ProdFrac = 0.406815; Na_o = 140; Na_i = 7.33212; Ca_o = 2; K_o = 4; K_i = 136.564; Ca_i_intracellular_calcium_concentration (Ca_i) = 1.4e-05
Ca_ds_intracellular_calcium_concentration (Ca_ds) = 1.88e-05; Ca_up = 0.453189; Ca_rel = 0.448193; Ca_Calmod = 0.0005555; Ca_Trop = 0.0003542; Calmod = 0.02; Trop = 0.05; alpha_Calmod = 100000; beta_Calmod = 50; alpha_Trop = 100000; beta_Trop = 200; radius = 12
length = 74; V_ds_ratio = 0.1; V_rel_ratio = 0.1; V_e_ratio = 0.4; V_up_ratio = 0.01; Kdecay = 10; light_chain = 3.32e-05; cross_bridge = 8.09e-05; KCont1 = 12000; KCont2 = 100; KCont3 = 60; KCont4 = 25
sarcomere_length = 2; cross_bridge_density = 0.05